MIR320D1 (Homo sapiens): relations recorded in Comparative Toxicogenomics Database

MIR320D1 is affected by Lactic Acid [PMID 30851411].